Protoporphyrin-IX biosynthesis in Delftia acidovorans (strain DSM 14801 / SPH-1)

Class: Porphyrin-containing compound metabolism

Sub-pathway: 5-aminolevulinate from L-glutamyl-tRNA(Glu)
Step 2 of 2: Glutamate-1-semialdehyde 2,1-aminomutase, gene hemL (Daci_1569), UniProt A9BY74, EC 5.4.3.8
  (S)-4-amino-5-oxopentanoate = 5-aminolevulinate [RHEA:14265]
  Cofactors: pyridoxal 5'-phosphate
  Location: Cytoplasm
  Evidence for the pathway: by sequence model

Sub-pathway: coproporphyrinogen-III from 5-aminolevulinate
Step 4 of 4: Uroporphyrinogen decarboxylase, gene hemE (Daci_0566), UniProt A9BPZ7, EC 4.1.1.37
  uroporphyrinogen III + 4 H(+) = coproporphyrinogen III + 4 CO2 [RHEA:19865]
  Location: Cytoplasm
  Evidence for the pathway: by sequence model
